One subsystem of iECBD_1354, a genome-scale metabolic model of Escherichia coli 'BL21-Gold(DE3)pLysS AG': 1 reaction and 1 gene.

reaction | equation | compartment | EC | gene rule | PMID
2-oxo-hept-3-ene-1,7-dioate hydratase | 2-Oxohept-3-ene-1,7-dioate + H2O -> 2,4-Dihydroxyhept-2-enedioate | cytosol | 4.2.1.- | ECBD_3670 | -

Subsystem: Tyrosine metabolism